Curated chemical-gene interactions, Comparative Toxicogenomics Database
Organism: Danio rerio

Effects on cell and tissue processes:
- the compound results in decreased aerobic respiration, in Embryo, Nonmammalian, Mitochondria (PMID 28450151)

Compound: Oligomycins (MeSH D009840)
